A human disease entry

Genes
* (ADTKD1) UMOD (uromodulin)
* (ADTKD2) MUC1 (mucin 1, cell surface associated)
* (ADTKD3) HNF1B (HNF1 homeobox B)
* (ADTKD4) REN (renin)
* (ADTKD5) SEC61A1 (SEC61 translocon subunit alpha 1)
* (ADTKD6) APOA4 (apolipoprotein A4)

Pathways
* Renin-angiotensin system (hsa04614)

This disease is Autosomal dominant tubulointerstitial kidney disease.
KEGG disease H00541
Category: Urinary system disease

Autosomal-dominant tubulointerstitial kidney disease (ADTKD) is a broad term that encompasses a group of largely monosystemic disorders characterized by renal tubular and interstitial abnormalities, leading to slow progressive loss of kidney function requiring dialysis and kidney transplantation. The clinical manifestations of typical ADTKD appear to be confined to the kidney, whereas atypical type caused by mutations in HNF1B results in variable extrarenal manifestations.

Subgroups
* Familial juvenile hyperuricemic nephropathy (HNFJ)
* Medullary cystic kidney disease

Classification
* Human diseases in ICD-11 classification > 16 Diseases of the genitourinary system > Diseases of the urinary system > Cystic or dysplastic kidney disease > GB82  Autosomal dominant tubulointerstitial disease

Cross-references
* ICD-11: GB82
* MeSH: C537696
* OMIM: 162000 174000 137920 613092 617056 621106

References
* Eckardt KU et al. Autosomal dominant tubulointerstitial kidney disease: diagnosis, classification, and management--A KDIGO consensus report. Kidney Int 88:676-83 (2015) PMID:25738250 [description]
* Hart TC et al. Mutations of the UMOD gene are responsible for medullary cystic kidney disease 2 and familial juvenile hyperuricaemic nephropathy. J Med Genet 39:882-92 (2002) PMID:12471200 [ADTKD1]
* Kirby A et al. Mutations causing medullary cystic kidney disease type 1 lie in a large VNTR in MUC1 missed by massively parallel sequencing. Nat Genet 45:299-303 (2013) PMID:23396133 [ADTKD2]
* Bingham C et al. Atypical familial juvenile hyperuricemic nephropathy associated with a hepatocyte nuclear factor-1beta gene mutation. Kidney Int 63:1645-51 (2003) PMID:12675839 [ADTKD3]
* Zivna M et al. Dominant renin gene mutations associated with early-onset hyperuricemia, anemia, and chronic kidney failure. Am J Hum Genet 85:204-13 (2009) PMID:19664745 [ADTKD4]
* Bolar NA et al. Heterozygous Loss-of-Function SEC61A1 Mutations Cause Autosomal-Dominant Tubulo-Interstitial and Glomerulocystic Kidney Disease with Anemia. Am J Hum Genet 99:174-87 (2016) PMID:27392076 [ADTKD5]
* Kmochova T et al. Autosomal dominant ApoA4 mutations present as tubulointerstitial kidney disease with medullary amyloidosis. Kidney Int 105:799-811 (2024) PMID:38096951 [ADTKD6]
